Pathway figure: Local Immunosuppressive Microenvironment Enhances Migration of Melanoma Cells to Lungs in DJ-1 Knockout Mice
Paper: Local Immunosuppressive Microenvironment Enhances Migration of Melanoma Cells to Lungs in DJ-1 Knockout Mice. Chia-Hung Chien, et al. PLoS One. 2015;10(2):e0115827. PMC4338246, F11
Candidate Homo sapiens genes, from OCR of the figure and alias matching: NFKB1, IL1B, PARK7

Caption: DJ-1 deficiency can (A) up-regulate IL-1β in macrophages through NF-κB pathway. The elevated IL-1β in DJ-1 KO mice then (B) recruits MDSCs to lungs to build an immunosuppressive microenvironment and/or (C) to enhance the metastatic ability of cancer cells, and, finally (D) promote cancer formation in lung tissue.
